Alginate regulatory protein AlgQ transcriptional regulatory protein AlgR2 (algQ, PA5255); also called algR2

Organism: Pseudomonas aeruginosa PAO1
Location: Cytoplasmic
General function: positive regulation of secondary metabolite biosynthetic process, negative regulation of proteolysis, positive regulation of single-species biofilm formation, regulation of transcription, DNA-templated

Gene Ontology
Process: positive regulation of secondary metabolite biosynthetic process; negative regulation of proteolysis; positive regulation of single-species biofilm formation; regulation of transcription, DNA-templated